Reaction: ATP + 2-Keto-3-deoxy-D-gulonate <-> ADP + 6-Phospho-2-keto-3-deoxy-D-gulonate (SABIO-RK)

Cupriavidus necator: dehydrogluconokinase (EC 2.7.1.13), kguK (Q0K080). Source: 2-Ketogluconate Kinase from Cupriavidus necator H16: Purification, Characterization, and Exploration of Its Substrate Specificity (PMID 31261738).
  - ATP + 2-Keto-3-deoxy-D-gulonate => 6-Phospho-2-keto-3-deoxy-D-gulonate + ADP; cofactor Mg2+; rate law Michaelis-Menten; recombinant; pH 8, 25 °C; Vmax 6.167e-05 ± 6.667e-06 mol s^-1 g^-1, concentration(2-Keto-3-deoxy-D-gulonate) 0 to 0.036 M, concentration(ATP) 0.00125 M, concentration(Mg2+) 0.005 M, concentration(unknown compound) 0.0034 mg/ml, kcat 2.1 ± 0.2 s^-1, kcat/Km(2-Keto-3-deoxy-D-gulonate) 83 ± 20 M^-1 s^-1, Km(2-Keto-3-deoxy-D-gulonate) 0.025 ± 0.004 M